Pathway figure: Unique Energy-Saving Strategy during Hibernation Revealed by Multi-Omics Analysis in the Chinese Alligator
Paper: A Unique Energy-Saving Strategy during Hibernation Revealed by Multi-Omics Analysis in the Chinese Alligator. Jian-Qing Lin, et al. iScience. 2020 Jun 26;23(6):101202. PMC7298530, F2
Possible Homo sapiens genes, matched automatically to the figure's text: TRH, RYR2, TSHR, TG, OMD, TNN, DUT, GAA, NAGA, ARC, CTNS, MPO, CTSS, NCF4

Caption: Changes in Gene Expression in Pathways Participating in Energy Metabolism in Multiple Tissues during Hibernation in the Chinese Alligator(A)Thyroid hormone synthesis pathway in the thyroid gland.(B) Pathways involved in nutrient digestion and absorption in the liver and small intestine in the female alligator and corresponding numbers of winter-repressed DEGs (numbers in the brackets).(C) Gene expression patterns in pathways participating in lipid metabolism (highlighted by green background), carbohydrate metabolism, and amino acid metabolism.(D) DEGs involved in cardiac contraction and heart disease.(E) DEGs involved in skeletal muscle contraction and development.(F) Gene expression pattern in the pathways participating in renal function.(G) Pathways involved in immunity and disease in the spleen.See also and , , and .
